Pathway figure: Propagation and transmission of misfolded SOD1
Paper: Exosome-dependent and independent mechanisms are involved in prion-like transmission of propagated Cu/Zn superoxide dismutase misfolding. Leslie I Grad, et al. Prion. 2014 Sep-Oct;8(5):331-335. PMC4601269, F1

Caption: Propagation and transmission of misfolded SOD1. SOD1 misfolding can be induced by a variety of intracellular and extracellular stresses (1). Once a misfolded template is present, it can induce subsequent cycles of template-directed misfolding, converting neighboring native SOD1 molecules into pathological isoforms, which can subsequently form oligomers and aggregates over time (2). Presumably during the early stages of disease, misfolded SOD1 can also accumulate in the ER-Golgi system by an unknown mechanism (black box), where it can enter the vesicle-mediated secretory pathway, becoming selectively incorporated onto the outer surface of exosomes, exit the cell via secretion (3) and be taken up by neighboring cells. Alternatively, during later stages of disease when neural cells are injured and dying, large proteinaceous aggregates containing misfolded SOD1 are released (4) and subsequently taken up by neighboring cells via macropinocytosis (5). Uptake through this mechanism appears specific making the presence of certain cell surface receptors mediating uptake likely.
